Regulon: BH1250 regulon
Organism: Bacillus halodurans C-125
Source: RegPrecise 3
Regulator type: Transcription factor
Regulation mode: repressor
Size: 8 genes in 2 operons
Method: comparative genomics reconstruction; positions are relative to the first gene's start codon
Biological process: Sugar utilization
Regulator family: LacI
Regulator locus tag: BH1250
Regulog: BH1250 - Bacillales

Regulated operons:
- BH2903. Site: TTACGTAAACGTTTTCGTTA at -32 (score 4.7). Genes: BH2903: Oligo-1,6-glucosidase (EC 3.2.1.10).
- BH1244-BH1245-BH1246-BH1247-BH1248-BH1249-BH1250. Sites: ATATGAGAACGATTCCATAG at -102 (score 5.6); ATGTGAAATCGATTCCATAT at -32 (score 5.3). Genes: BH1244: Predicted sugar ABC transporter, substrate-binding protein; BH1245: Predicted sugar ABC transporter, permease protein 1; BH1246: Predicted sugar ABC transporter, permease protein 2; BH1247: Conserved hypothetical protein; BH1248: Myo-inositol 2-dehydrogenase 1 (EC 1.1.1.18); BH1249: Inosose isomerase (EC 5.3.99.-); BH1250: Predicted sugar utilization transcriptional regulator, LacI family.
